Pathway: L-methionine biosynthesis via de novo pathway
Organism: Bacillus cereus (strain ATCC 14579 / DSM 31 / CCUG 7414 / JCM 2152 / NBRC 15305 / NCIMB 9373 / NCTC 2599 / NRRL B-3711)

Class: Amino-acid biosynthesis

Sub-pathway: L-methionine from L-homocysteine (MetE route)
Step 1 of 1: 5-methyltetrahydropteroyltriglutamate--homocysteine methyltransferase, gene metE (BC_4003), UniProt Q819H7, EC 2.1.1.14
  5-methyltetrahydropteroyltri-L-glutamate + L-homocysteine = tetrahydropteroyltri-L-glutamate + L-methionine [RHEA:21196]
  Cofactors: Zn(2+)
  Function: Catalyzes the transfer of a methyl group from 5-methyltetrahydrofolate to homocysteine resulting in methionine formation.
  Evidence for the pathway: by sequence model

Sub-pathway: O-acetyl-L-homoserine from L-homoserine
Step 1 of 1: Homoserine O-acetyltransferase, gene metAA (BC_5405), UniProt Q814M3, EC 2.3.1.31
  L-homoserine + acetyl-CoA = O-acetyl-L-homoserine + CoA [RHEA:13701] PMID:28581482
  Location: Cytoplasm
  Function: Transfers an acetyl group from acetyl-CoA to L-homoserine, forming acetyl-L-homoserine.
  Evidence for the pathway: by sequence model
